AXIN missense mutants destabilize the destruction complex

Organism: Homo sapiens
Source: Reactome R-HSA-5467340

Alterations in AXIN1 have been detected in a number of different cancers including liver and colorectal cancer and medullablastoma, among others (reviewed in Salahshor and Woodgett, 2005). Missense and nonsense mutations that disrupt or remove protein-protein interaction domains are common, and AXIN variants in cancers tend to disrupt the formation of a functional destruction complex (Satoh et al, 2000; Taniguchi et al, 2002; Webster et al, 2000; Shimizu et al, 2002).
Evidence (PubMed): 12101426, 10862053, 11746989, 10700176

Part of: Signaling by AXIN mutants

Steps:

Reaction 1: AXIN mutants destabilize the destruction complex
Inputs: truncation and missense AXIN mutants + GSK3B + PP2A + K63polyUb-APC + AMER1 + CSNK1A1
Takes place in: cytosol
Alterations in AXIN1 have been detected in a number of different cancers including liver and colorectal cancer and medullablastoma, among others (reviewed in Salahshor and Woodgett, 2005). Missense and nonsense mutations that disrupt or remove protein-protein interaction domains are common, and AXIN variants in cancers tend to disrupt the formation of a functional destruction complex (Satoh et al, 2000; Taniguchi et al, 2002; Webster et al, 2000; Shimizu et al, 2002).
Where:
  truncation and missense AXIN mutants = any of AXIN1 Y346*, AXIN1 L396M, AXIN1 E406*, AXIN1 W247*, AXIN1 P354L, AXIN1 P255S
  PP2A = complex of PP2A regulatory subunit B56, PP2A-catalytic subunit C, PP2A-subunit A
  PP2A regulatory subunit B56 = any of PPP2R5A, PPP2R5B, PPP2R5D, PPP2R5C, PPP2R5E
  PP2A-catalytic subunit C = any of PPP2CA, PPP2CB
  PP2A-subunit A = any of PPP2R1A, PPP2R1B
  K63polyUb-APC: with ubiquitinylated lysine
Evidence (PubMed): 12101426, 10862053, 11746989, 15735151, 10700176

Genes (14): AMER1, APC, AXIN1, CSNK1A1, GSK3B, PPP2CA, PPP2CB, PPP2R1A, PPP2R1B, PPP2R5A, PPP2R5B, PPP2R5C, PPP2R5D, PPP2R5E